Organism: Thermobifida fusca (strain YX)

Sub-pathway: 1,4-dihydroxy-2-naphthoate from chorismate
Step 2 of 7: 2-succinyl-5-enolpyruvyl-6-hydroxy-3-cyclohexene-1-carboxylate synthase, gene menD (Tfu_1411), UniProt Q47Q20, EC 2.2.1.9
  isochorismate + 2-oxoglutarate + H(+) = 5-enolpyruvoyl-6-hydroxy-2-succinyl-cyclohex-3-ene-1-carboxylate + CO2 [RHEA:25593]
  Cofactors: Mg(2+), Mn(2+), thiamine diphosphate
  Evidence for the pathway: by sequence model
Step 4 of 7: o-succinylbenzoate synthase, gene menC (Tfu_1410), UniProt Q47Q21, EC 4.2.1.113
  (1R,6R)-6-hydroxy-2-succinyl-cyclohexa-2,4-diene-1-carboxylate = 2-succinylbenzoate + H2O [RHEA:10196] PMID:24060347, PMID:24872444
  Cofactors: a divalent metal cation
  Function: Converts 2-succinyl-6-hydroxy-2,4-cyclohexadiene-1-carboxylate (SHCHC) to 2-succinylbenzoate (OSB) (PubMed:24060347, PubMed:24872444). Does not show N-succinylamino acid racemase (NSAR) activity with N-succinyl-L-phenylglycine as substrate (PubMed:24872444).
  Evidence for the pathway: by sequence model

Pathway: 1,4-dihydroxy-2-naphthoate biosynthesis (quinol/quinone metabolism) in Thermobifida fusca (strain YX).
